OptFlux repository model AraGEM: Triose phosphate translocator (G3P)
Organism: Arabidopsis thaliana
1 reaction and 1 gene.

1. TCP7
   (2R)-2-Hydroxy-3-(phosphonooxy)-propanal_c [cytosol] <-> (2R)-2-Hydroxy-3-(phosphonooxy)-propanal_p [plastid]
   Genes: APE2 [AT5G46110]